Organism: Homo sapiens

Complexes listed under this subunit:
1. [this subunit] x2 [PDB; PDB:4akm]

Subunit: LAMP3